GOLGA2P6 (Homo sapiens): relations recorded in Comparative Toxicogenomics Database

GOLGA2P6 is affected by Lactic Acid [PMID 30851411]; benzo[a]pyrene [PMID 27901495].